Juniper tar (USP)
KEGG drug D04647

[Efficacy]
- Pharmaceutic aid

[Cross-references]
- CAS: 8013-10-3
- PubChem: 47206490
